Pathway: 3-deoxy-D-manno-octulosonate biosynthesis
Organism: Chlamydia pneumoniae (Chlamydophila pneumoniae)

Class: Carbohydrate biosynthesis

Sub-pathway: 3-deoxy-D-manno-octulosonate from D-ribulose 5-phosphate
Step 2 of 3: 2-dehydro-3-deoxyphosphooctonate aldolase, gene kdsA (CPn_0721), UniProt Q9Z7I4, EC 2.5.1.55
  D-arabinose 5-phosphate + phosphoenolpyruvate + H2O = 3-deoxy-alpha-D-manno-2-octulosonate-8-phosphate + phosphate [RHEA:14053]
  Location: Cytoplasm
